PLS1: pathway-derived functional interactions
Reactome functional interaction network. Organism: Homo sapiens.

PLS1 is acted on by [activation] OTOG, OTOGL, STRC.
PLS1 is functionally linked, without direction, to [same complex] CAPZA1, CAPZA2, CAPZB, CASK, CDH23, CIB2, CLIC5, EPB41L1, EPB41L3, EPS8, EPS8L2, ESPN, ESPNL, EZR, FSCN2, GRXCR1, GRXCR2, GSN, LHFPL5, MPP1, MSN, MYH9, MYO15A, MYO1C, MYO3A, MYO3B, MYO7A, PCDH15, PJVK, RDX, RIPOR2, SPTAN1, SPTBN1, TMC1, TMC2, TMIE, TPRN, TRIOBP, TWF1, TWF2, USH1C, USH1G, WHRN, XIRP2.